TPGS2 (chromosome 18 open reading frame 10)
Signalling relations curated in SPIKE. Organism: Homo sapiens.

Interacts with: EWSR1 (Y2H) [PMID 16189514, 17145710]